MNXR171563: reaction in the MetaNetX namespace

Reaction: a 5'-end triphospho-adenosine in mRNA + H2O = a 5'-end diphospho-adenosine in mRNA + phosphate
Not balanced or not checked.
Compounds:
- a 5'-end triphospho-adenosine in mRNA (MNXM1091126; rheaG:15676)
- H2O (WATER; mnx:WATER), H2O, charge 0, SMILES [H]O[H]
- a 5'-end diphospho-adenosine in mRNA (MNXM1091128; rheaG:15678)
- phosphate (MNXM9; chebi:43474), HO4P, charge -2, SMILES [H]OP(=O)([O-])[O-]

The same reaction in each source database:
- Rhea 60828: a 5'-end triphospho-adenosine in mRNA + H2O = a 5'-end diphospho-adenosine in mRNA + phosphate + H(+)
